GAD2: innate immunity interactions
Curated in InnateDB. Organism: Homo sapiens.

- DNMT1 interacts with GAD2 (physical association; GAD2 dna). chromatin immunoprecipitation assay, frontal lobe, PMID 28229923
- MECP2 interacts with GAD2 (physical association; GAD2 dna). chromatin immunoprecipitation assay, frontal lobe, PMID 28229923